LSM6: innate immunity interactions
Curated in InnateDB. Organism: Homo sapiens.

- APP interacts with LSM6 (physical association). protein array, PMID 21832049